16alpha-hydroxyestrone + UDP-alpha-D-glucuronate = 16alpha-hydroxyestrone 3-O-(beta-D-glucuronate) + UDP + H(+)
Rhea reaction RHEA:52448

Left side:
- 16alpha-hydroxyestrone [16α-hydroxyestrone]: CHEBI:776; formula C18H22O3, charge 0; SMILES C[C@]12CC[C@@H]3c4ccc(O)cc4CC[C@H]3[C@@H]1C[C@@H](O)C2=O
- UDP-alpha-D-glucuronate [UDP-α-D-glucuronate(3−)]: CHEBI:58052; formula C15H19N2O18P2, charge -3; SMILES O=C([O-])[C@H]1O[C@H](OP(=O)([O-])OP(=O)([O-])OC[C@H]2O[C@@H](n3ccc(=O)[nH]c3=O)[C@H](O)[C@@H]2O)[C@H](O)[C@@H](O)[C@@H]1O
Right side:
- 16alpha-hydroxyestrone 3-O-(beta-D-glucuronate) [16α-hydroxyestrone 3-O-(β-D-glucuronide)(1−)]: CHEBI:136635; formula C24H29O9, charge -1; SMILES C[C@]12CC[C@@H]3c4ccc(O[C@@H]5O[C@H](C(=O)[O-])[C@@H](O)[C@H](O)[C@H]5O)cc4CC[C@H]3[C@@H]1C[C@@H](O)C2=O
- UDP [UDP(3−)]: CHEBI:58223; formula C9H11N2O12P2, charge -3; SMILES O=c1ccn([C@@H]2O[C@H](COP(=O)([O-])OP(=O)([O-])[O-])[C@@H](O)[C@H]2O)c(=O)[nH]1
- H(+) [hydron]: CHEBI:15378; formula H, charge 1; SMILES [H+]
Reaction SMILES (left to right): [H][C@@]12CCC3=C(C=CC(O)=C3)[C@@]1([H])CC[C@]1(C)C(=O)[C@H](O)C[C@@]21[H].O=C1C=CN([C@@H]2O[C@H](COP(=O)([O-])OP(=O)([O-])O[C@H]3O[C@H](C(=O)[O-])[C@@H](O)[C@H](O)[C@H]3O)[C@@H](O)[C@H]2O)C(=O)N1>>[H][C@@]12CCC3=C(C=CC(O[C@@H]4O[C@H](C(=O)[O-])[C@@H](O)[C@H](O)[C@H]4O)=C3)[C@@]1([H])CC[C@]1(C)C(=O)[C@H](O)C[C@@]21[H].O=C1C=CN([C@@H]2O[C@H](COP(=O)([O-])OP(=O)([O-])[O-])[C@@H](O)[C@H]2O)C(=O)N1.[H+]
Status: approved, chemically balanced.
Gene Ontology function: GO:0015020 glucuronosyltransferase activity
Specific form of: alcohol glucuronate acceptor + UDP-alpha-D-glucuronate = a beta-D-glucuronoside + UDP + H(+) (RHEA:63692)

Enzymes curated in Swiss-Prot (1 proteins, 1 organisms):
- Homo sapiens (Human): UGT1A10, UDP-glucuronosyltransferase 1A10 (Q9HAW8; physiological direction left-to-right; experimental; PMID:26220143)

Literature: PMID:26220143
